Therapeutic potential of ferroptosis in post-TBI cognitive impairment
Regulated Cell Death in Traumatic Brain Injury: Investigating Mechanisms Contributing to Cognitive Impairment. Yu Xia, et al. Cells. 2025 Dec;14(23). PMC12690988, F4

Therapeutic potential of ferroptosis in post-TBI cognitive impairment. Ferroptosis proceeds through two primary mechanisms: (1) dysregulated iron metabolism via TF/TfR, leading to Fe2+ accumulation and Fenton reaction-mediated lipid peroxidation, and (2) impaired system Xc−-GSH-GPX4 antioxidant axis, resulting in unchecked lipid peroxide accumulation. Therapeutic strategies to inhibit ferroptosis and improve cognitive function include modulation of iron metabolism (via moderate intensity of treadmill exercise, asiatic acid (AA), or Ruxolitinib, which inhibit transferrin receptor and upregulate GPX4); activation of system Xc− (via AMP through the miR-128-3p/SLC7A11 axis, intermittent fasting and median nerve stimulation (MNS), or Fisetin by upregulating SLC7A11 and GPX4); enhancement of the GPX4 axis (via Netrin-1 activating the UNC5B/Nrf2/GPX4 pathway or METTL3); and suppression of lipid peroxidation (via Prokineticin-2 and TNFAIP3, which inhibit ACSL4/3 to reduce lipid peroxides)

Possible Homo sapiens genes, matched automatically to the figure's text: TF, SLC7A11, SLC3A2, GPX4, UNC5B, ACSL4, TNFAIP3, ACSL3, METTL3
